Nfatc2 (nuclear factor of activated T cells, cytoplasmic, calcineurin dependent 2)
Mus musculus, PhosphoSitePlus regulatory sites

Protein type: DNA-binding; Transcription factor
UniProt: Q60591

Modified sites with a known effect (27):
- S53 phosphorylation: PIAHKAIsSPSGLAY | process: transcription, induced | PMID 11030334
- S54 phosphorylation: IAHKAISsPSGLAYP | process: transcription, induced | PMID 11030334
- S56 phosphorylation: HKAISSPsGLAYPDD | process: transcription, induced | PMID 11030334
- S99 phosphorylation: IGFQNFLsPVKPAGA | process: transcription, inhibited | PMID 11030334
- T116 phosphorylation: PSPRIEItPSHELMQ | function: activity, induced; molecular association, regulation | process: transcription, induced | protein binding: PPP3CA (induced) | PMID 15743762
- S136 phosphorylation: RGRDAGLsPEQPALA | process: transcription, inhibited | PMID 11030334
- S170 phosphorylation: YREPLCLsPASSGSS | function: activity, induced | process: transcription, induced; transcription, inhibited | PMID 11030334; 15743762
- S173 phosphorylation: PLCLSPAsSGSSASF | process: transcription, inhibited | PMID 11030334
- S174 phosphorylation: LCLSPASsGSSASFI | process: transcription, inhibited | PMID 11030334
- S176 phosphorylation: LSPASSGsSASFISD | process: transcription, inhibited | PMID 11030334
- S177 phosphorylation: SPASSGSsASFISDT | process: transcription, inhibited | PMID 11030334
- S179 phosphorylation: ASSGSSAsFISDTFS | process: transcription, inhibited | PMID 11030334
- S182 phosphorylation: GSSASFIsDTFSPYT | process: transcription, inhibited | PMID 11030334
- S215 phosphorylation: QNIPAHYsPRTSPIM | function: protein stabilization; ubiquitination | process: carcinogenesis, induced; cell growth, induced; transcription, induced; transcription, inhibited | note: inhibits ubiquitination of NFAT1 residues K684 and K897 | PMID 11030334; 21628454
- S219 phosphorylation: AHYSPRTsPIMSPRT | function: protein stabilization; ubiquitination | process: carcinogenesis, induced; cell growth, induced; transcription, induced; transcription, inhibited | note: inhibits ubiquitination of NFAT1 residues K684 and K897 | PMID 11030334; 21628454
- S223 phosphorylation: PRTSPIMsPRTSLAE | function: protein stabilization; ubiquitination | process: carcinogenesis, induced; cell growth, induced; transcription, induced; transcription, inhibited | note: inhibits ubiquitination of NFAT1 residues K684 and K897 | PMID 11030334; 21628454
- S238 phosphorylation: DSCLGRHsPVPRPAS | process: transcription, inhibited | PMID 11030334
- S270 phosphorylation: VAPLPAAsPQRSRSP | process: transcription, inhibited | PMID 11030334
- S276 phosphorylation: ASPQRSRsPSPQPSP | process: transcription, inhibited | PMID 11030334
- S278 phosphorylation: PQRSRSPsPQPSPHV | process: transcription, inhibited | PMID 11030334
- S282 phosphorylation: RSPSPQPsPHVALQD | process: transcription, inhibited | PMID 11030334
- S328 phosphorylation: PSKIWKTsPDPTPVS | process: transcription, inhibited | PMID 11030334
- S365 phosphorylation: EQEERRNsAPESILL | process: transcription, inhibited | PMID 11030334
- K684 sumoylation: YHPVPAIkTEPSDEY | function: sumoylation | process: transcription, induced | note: Sumoylation of NFAT1-K897 | PMID 15117942
- K684 ubiquitylation: YHPVPAIkTEPSDEY | function: protein degradation | note: in NFAT1 S215/219/223A triple mutant or when phosphorylation of those sites is inhibited by zoledronic acid | PMID 21628454
- K897 sumoylation: LPTGVTVkQEQNLDQ | function: intracellular localization | process: transcription, induced | PMID 15117942
- K897 ubiquitylation: LPTGVTVkQEQNLDQ | function: protein degradation | note: in NFAT1 S215/219/223A triple mutant or when phosphorylation of those sites is inhibited by zoledronic acid | PMID 21628454
